Estradiol
Oreochromis niloticus, Comparative Toxicogenomics Database, MeSH D004958

Estradiol results in decreased expression of mRNA alternative form:
- CYP11B (PMID 19500584)

Effects on cell and tissue processes:
- [Water Pollutants, Chemical affects estrogen metabolic process] which results in increased abundance of Estradiol, in Serum (PMID 32842613)
